L-methionine:2-oxo-acid aminotransferase
KEGG reaction R08618

Equation:
L-Methionine + 2-Oxo acid <=> 4-Methylthio-2-oxobutanoic acid + L-Amino acid

Compounds:
  L-Methionine (C00073, C5H11NO2S)
  L-Amino acid (C00151, C2H4NO2R)
  2-Oxo acid (C00161, C2HO3R)
  4-Methylthio-2-oxobutanoic acid (C01180, C5H8O3S)

Substrate-product pairs:
  L-Methionine / 4-Methylthio-2-oxobutanoic acid (RC00006)
  L-Amino acid / 2-Oxo acid (RC00025)

Pathways:
  Glucosinolate biosynthesis (map00966)
  Biosynthesis of secondary metabolites (map01110)
  2-Oxocarboxylic acid metabolism (map01210)

Enzymes:
  methionine transaminase (EC 2.6.1.88)

Orthologs:
  methionine transaminase (ybdL, K14287): E. coli ybdL
  methionine transaminase (BCAT4, K21346): Arabidopsis BCAT4

Cross-references:
  RHEA: 31766
